LPS lipid A biosynthesis in Staphylococcus aureus (strain N315)

Class: Bacterial outer membrane biogenesis

Member: Bifunctional protein GlmU, gene glmU (SA0457), UniProt Q7A7B4, EC 2.7.7.23, 2.3.1.157
  alpha-D-glucosamine 1-phosphate + acetyl-CoA = N-acetyl-alpha-D-glucosamine 1-phosphate + CoA + H(+) [RHEA:13725]
  N-acetyl-alpha-D-glucosamine 1-phosphate + UTP + H(+) = UDP-N-acetyl-alpha-D-glucosamine + diphosphate [RHEA:13509]
  Cofactors: Mg(2+)
  Location: Cytoplasm
  Evidence for the pathway: by sequence model
